Organism: Delftia acidovorans (strain DSM 14801 / SPH-1)

Sub-pathway: sn-glycerol 3-phosphate from glycerol
Step 1 of 1: Glycerol kinase, gene glpK (Daci_1023), UniProt A9BRV2, EC 2.7.1.30
  glycerol + ATP = sn-glycerol 3-phosphate + ADP + H(+) [RHEA:21644]
  Regulation: Inhibited by fructose 1,6-bisphosphate (FBP).
  Function: Key enzyme in the regulation of glycerol uptake and metabolism. Catalyzes the phosphorylation of glycerol to yield sn-glycerol 3-phosphate.
  Evidence for the pathway: by sequence model

Pathway: glycerol degradation via glycerol kinase pathway (polyol metabolism) in Delftia acidovorans (strain DSM 14801 / SPH-1).
